urea cycle

Organisms with evidence: Homo sapiens, Arabidopsis thaliana
Source: PlantCyc 17.0

Steps:
1. 2 ATP + hydrogen carbonate + ammonium => 2 ADP + phosphate + carbamoyl phosphate + 2 H+ (EC 6.3.4.16; RXN-13202)
   no enzyme is linked to this step in the database
2. L-ornithine + carbamoyl phosphate <=> H+ + L-citrulline + phosphate (EC 2.1.3.3; ORNCARBAMTRANSFER-RXN)
   enzyme: ornithine carbamoyltransferase [Arabidopsis thaliana], gene not recorded; located in mitochondrion
   enzyme: ornithine carbamoyltransferase [Arabidopsis thaliana], encoded by OTC (AT1G75330); evidence: PMID 10561504. Note: The cDNA encoding for ornithine carbamoyltransferase (OTC) has been identified from a T-DNA-tagged mutant. This mutant is sensitive to ornithine which accumulates due to a partial loss of function of the mutant allele of the OTC gene. The OTC gene overlaps with another, unrelated gene (AUL1), one of the rare cases of gene convergence observed in Arabidopsis thaliana.
   follows step 5
3. L-aspartate + L-citrulline + ATP => H+ + L-arginino-succinate + pyrophosphate + AMP (EC 6.3.4.5; ARGSUCCINSYN-RXN)
   no enzyme is linked to this step in the database
4. L-arginino-succinate <=> L-arginine + fumarate (EC 4.3.2.1; ARGSUCCINLYA-RXN)
   enzyme: argininosuccinate lyase [Arabidopsis thaliana], gene not recorded; evidence: PMID 17651442. Note: The enzymatic activity reversibly converting argininosuccinate to arginine and fumarate, i.e. argininosuccinate lyase (EC 4.3.2.1) has been identified and partially purified from leaves of Arabidopsis thaliana. It has been established that the enzyme is dependent on fumarate and that the forward reaction is favored forming arginine and fumarate.
5. H2O + L-arginine <=> urea + L-ornithine (EC 3.5.3.1; ARGINASE-RXN)
   enzyme: arginase [Arabidopsis thaliana], encoded by ARGAH2 (AT4G08870); located in chloroplast; evidence: PMID 28716421. Note: Arabidopsis genome has two copies of arginase, ARGAH1 and ARGAH2. Co-transformation of ARGAH1 or ARGAH2 with the Arabidopsis arginine decarboxylase ACD2 was able to complement a yeast putrescine mutant. Further more, agmatinase activity at low substrate concentration was detected in ARGAH2 in an in vitro enzyme assay. Both ARGAH2 and ACD2 were shown to locate in the chloroplast. The two genes were co-expressed under stress conditions such as drought, oxidative stress, wounding, and methyl jasmonate treatments.
   enzyme: arginase [Solanum lycopersicum], encoded by ARG1; evidence: PMID 15322128. Note: A cDNA clone was isolated from wound induced or jasmonic acid treated Solanum lycopersicum plants. The cDNA was recombinantly expressed in the mutant plant, purified and functionally characterized. The enzyme catalyzes the conversion of L-arginine to L-ornithine and is inhibited by NG-hydroxy-L-arginine. The gene named LeARG shares higher identity with agmatinase than with arginase of vertebrates and other organisms. LeARG is expressed in all the tissues of the plant and it may be involved in L-arginine homeostasis.
   enzyme: arginase [Solanum lycopersicum], encoded by ARG2; evidence: PMID 15322128. Note: A cDNA clone was isolated from wound induced and jasmonic acid treated Solanum lycopersicum plants. The cDNA encodes an arginase, that is strongly elicited by the MeJA. The enzyme catalyzes the conversion of L-arginine to L-ornithine. They are produced in high levels in reproductive tissues and during immature fruit development. The arginase activity is important for the induction of polyamines that promote fruit development.
   enzyme: arginase [Arabidopsis thaliana], encoded by ARGAH1 (AT4G08900); evidence: PMID 7770544. Note: A Arabidopsis thaliana cDNA clone was recovered by complementation of an arginase deficient yeast mutant. The isolates of the complemented mutant produced urea in the presence of L-arginine, indicating that the ariginase was present. This enzyme catalyzes the conversion of arginine to ornithine and it occurs as a single copy in the Arabidopsis thaliana genome.

Genes (5): OTC, ARGAH2, ARG1, ARG2, ARGAH1

Identifier: PWY-4984
Pathway class: Nitrogen Compound Metabolism
Part of: superpathway of L-citrulline metabolism
Linked pathways: ammonia -> superpathway of allantoin degradation in plants; L-arginine -> superpathway of polyamine biosynthesis -> nitric oxide biosynthesis II (mammals) -> L-arginine biosynthesis II (acetyl cycle)
References: PMID 13958361, 16666818, 10561504, 17651442, 7770544, 10787060, 16730327

Summary:
General background: L-arginine is an essential protein amino acid which is involved in a variety of vital cellular and developmental functions and is metabolized in several pathways, e.g. in the urea cycle (this pathway). Arginine contributes to the biosynthesis of polyamines (compare superpathway of polyamine biosynthesis), represents a storage and transport form of nitrogen and is a precursor for the formation of the signaling molecule nitric oxide (NO) (see citrulline-nitric oxide cycle) [PMID 13958361]. It has been shown that in plants arginine embodies the highest amount of free amino acid nitrogen which can reach up to 50% in developing seedlings [PMID 16666818]. In this cycle urea is formed from two amino groups stemming from arginine and ammonia. In comparison to ammonia urea is a rather nontoxic compound and may serve as storage compound for recyclable nitrogen. About the pathway: Most but not all enzymes involved in the urea cycle have been characterized in plants. While information about argininosuccinate synthase and carbamoyl phosphate synthase (ammonia) remains sparse the three residual enzymes, ornithine carbamoyltransferase, argininosuccinate lyase and arginase have been distinguished in Arabidopsis thaliana. The cDNA encoding for ornithine carbamoyltransferase (OTC) catalyzing the formation of citrulline has been identified from a T-DNA-tagged mutant [PMID 10561504] and the argininosuccinate lyase, the enzyme that reversibly converts argininosuccinate to arginine and fumarate has been partially purified from Arabidopsis [PMID 17651442]. The last step in the pathway the hydrolyzation of arginine to form ornithine under the liberation of urea is catalyzed by arginase. The enzymatic activity has bee confirmed by functional complementation of an arginase-deficient yeast mutant [PMID 7770544]. Arginase has been localized to mitochondria in soybean [PMID 10787060] which is also expected to be the case for other plants. Therefore arginine must enter the mitochondrion for further metabolization (e.g. arginase), and the resulting ornithine is exported from this organelle indicating the existence of amino acid transporters involved in the pathway. Recently mitochondrial transporters specific for arginine have been found and characterized in Arabidopsis supporting the current view of the pathway [PMID 16730327].
